Diglucosyl-diacylglycerol biosynthesis in Bacillus cereus (strain AH187)

Class: Glycolipid metabolism

Member: Processive diacylglycerol beta-glucosyltransferase, gene ugtP (BCAH187_A0567), UniProt B7HU46, EC 2.4.1.315
  a 1,2-diacyl-3-O-(beta-D-glucopyranosyl)-sn-glycerol + UDP-alpha-D-glucose = a 1,2-diacyl-3-O-(beta-D-Glc-(1->6)-beta-D-Glc)-sn-glycerol + UDP + H(+) [RHEA:39031]
  a 1,2-diacyl-3-O-(beta-D-Glc-(1->6)-beta-D-Glc)-sn-glycerol + UDP-alpha-D-glucose = a 1,2-diacyl-3-O-(beta-D-Glc-(1->6)-beta-D-Glc-(1->6)-beta-D-Glc)-sn-glycerol + UDP + H(+) [RHEA:39027]
  a 1,2-diacyl-sn-glycerol + UDP-alpha-D-glucose = a 1,2-diacyl-3-O-(beta-D-glucopyranosyl)-sn-glycerol + UDP + H(+) [RHEA:17285]
  Location: Cell membrane
  Evidence for the pathway: by sequence model
